SH3PXD2A (SH3 and PX domains 2A)
Signalling relations curated in SPIKE. Organism: Homo sapiens.

Upstream: ATR regulates (effect not stated) SH3PXD2A by phosphorylation. Stokes et al (Comb Lab) [Stokes 2007, PMID 18077418]
Upstream: ATM regulates (effect not stated) SH3PXD2A by phosphorylation [Matsuoka 2007, PMID 17525332]
Interacts with: PAK2 [PMID 16374509]; ADAM15 [PMID 16374509]; FASLG [PMID 19807924]